Candidate Homo sapiens genes, from OCR of the figure and alias matching: MAP3K5, KLF5, MAPK8, BAX, MAPK9, MAPK10, MAP2K4

Caption: A model for the effects of KLF5 on cell survival and apoptosis in ESCC. When KLF5 is restored in ESCC cells, KLF5 trans-activates ASK1 and MKK4 to activate the JNK pathway. Activated JNK signaling then phosphorylates 14-3-3 proteins, leading to BAX release and translocation to the mitochondria, to promote apoptosis. In addition, KLF5 can directly transactivate BAX to increase BAX levels.
Paper: Restoring KLF5 in Esophageal Squamous Cell Cancer Cells Activates the JNK Pathway Leading to Apoptosis and Reduced Cell Survival. Rohinton S Tarapore, et al. Neoplasia. 2013 May;15(5):472-480. PMC3638350, F5
Pathway figure: A model for the effects of KLF5 on cell survival and apoptosis in ESCC
